Zinc (part 5 of 6)
Homo sapiens, Comparative Toxicogenomics Database, MeSH D015032

- [Zinc co-treated with Tetradecanoylphorbol Acetate] affects the expression of RARRES1 mRNA (PMID 16979875)
- [PCI 5002 co-treated with Zinc] results in increased expression of RASD1 mRNA (PMID 18593933)
- [Zinc co-treated with Tetradecanoylphorbol Acetate] affects the expression of RB1 mRNA (PMID 16979875)
- [PCI 5002 co-treated with Zinc] results in increased expression of RBBP6 mRNA (PMID 18593933)
- [PCI 5002 co-treated with Zinc] results in increased expression of RBM15 mRNA (PMID 18593933)
- [PCI 5002 co-treated with Zinc] results in increased expression of RBM22 mRNA (PMID 18593933)
- [PCI 5002 co-treated with Zinc] results in increased expression of RBM25 mRNA (PMID 18593933)
- [PCI 5002 co-treated with Zinc] results in decreased expression of RBM39 mRNA (PMID 18593933)
- [PCI 5002 co-treated with Zinc] results in increased expression of RBMS1 mRNA (PMID 18593933)
- [PCI 5002 co-treated with Zinc] results in increased expression of RC3H1 mRNA (PMID 18593933)
- [PCI 5002 co-treated with Zinc] results in increased expression of RCAN1 mRNA (PMID 18593933)
- RCAN1 protein results in decreased susceptibility to Zinc (PMID 17596961)
- N,N,N',N'-tetrakis(2-pyridylmethyl)ethylenediamine inhibits the reaction [Zinc results in decreased activity of RELA protein] (PMID 16606632)
- [PCI 5002 co-treated with Zinc] results in increased expression of RELA mRNA (PMID 18593933)
- Zinc inhibits the reaction [TNF protein affects the localization of RELA protein] (PMID 16606632)
- Zinc inhibits the reaction [TNF protein results in increased activity of RELA protein] (PMID 16606632)
- Zinc results in decreased localization of and results in decreased activity of RELA protein (PMID 12429649)
- [PCI 5002 co-treated with Zinc] results in increased expression of RELB mRNA (PMID 18593933)
- [PCI 5002 co-treated with Zinc] results in increased expression of RFWD3 mRNA (PMID 18593933)
- [Zinc co-treated with Tetradecanoylphorbol Acetate] affects the expression of RGCC mRNA (PMID 16979875)
- [Zinc co-treated with Tetradecanoylphorbol Acetate] affects the expression of RGS11 mRNA (PMID 16979875)
- [Zinc co-treated with Tetradecanoylphorbol Acetate] affects the expression of RGS13 mRNA (PMID 16979875)
- [PCI 5002 co-treated with Zinc] results in increased expression of RGS16 mRNA (PMID 18593933)
- [PCI 5002 co-treated with Zinc] results in increased expression of RGS2 mRNA (PMID 18593933)
- [PCI 5002 co-treated with Zinc] results in increased expression of RGS20 mRNA (PMID 18593933)
- [PCI 5002 co-treated with Zinc] results in increased expression of RHOB mRNA (PMID 18593933)
- [PCI 5002 co-treated with Zinc] results in increased expression of RHOF mRNA (PMID 18593933)
- [PCI 5002 co-treated with Zinc] results in increased expression of RHOU mRNA (PMID 18593933)
- [PCI 5002 co-treated with Zinc] results in increased expression of RHPN2 mRNA (PMID 18593933)
- [PCI 5002 co-treated with Zinc] results in increased expression of RIC8B mRNA (PMID 18593933)
- [PCI 5002 co-treated with Zinc] results in increased expression of RIOK3 mRNA (PMID 18593933)
- [PCI 5002 co-treated with Zinc] results in increased expression of RIPK4 mRNA (PMID 18593933)
- [PCI 5002 co-treated with Zinc] results in increased expression of RLIM mRNA (PMID 18593933)
- [PCI 5002 co-treated with Zinc] results in increased expression of RMND5A mRNA (PMID 18593933)
- [PCI 5002 co-treated with Zinc] results in increased expression of RND1 mRNA (PMID 18593933)
- [PCI 5002 co-treated with Zinc] results in increased expression of RND3 mRNA (PMID 18593933)
- [PCI 5002 co-treated with Zinc] results in increased expression of RNF138 mRNA (PMID 18593933)
- [PCI 5002 co-treated with Zinc] results in increased expression of RNF216 mRNA (PMID 18593933)
- [PCI 5002 co-treated with Zinc] results in increased expression of RP9P mRNA (PMID 18593933)
- [PCI 5002 co-treated with Zinc] results in increased expression of RPL32P20 mRNA (PMID 18593933)
- [PCI 5002 co-treated with Zinc] results in increased expression of RPL35 mRNA (PMID 18593933)
- [PCI 5002 co-treated with Zinc] results in increased expression of RSBN1L mRNA (PMID 18593933)
- [PCI 5002 co-treated with Zinc] results in increased expression of RSL1D1 mRNA (PMID 18593933)
- [PCI 5002 co-treated with Zinc] results in increased expression of RSRC2 mRNA (PMID 18593933)
- [PCI 5002 co-treated with Zinc] results in increased expression of RSRP1 mRNA (PMID 18593933)
- [PCI 5002 co-treated with Zinc] results in increased expression of RYBP mRNA (PMID 18593933)
- [PCI 5002 co-treated with Zinc] results in increased expression of S100A2 mRNA (PMID 18593933)
- [Zinc binds to S100A2 protein] inhibits the reaction [Calcium binds to S100A2 protein] (PMID 17239974)
- S100A7 protein binds to Zinc (PMID 23896426)
- Zinc binds to [S100A8 protein binds to S100A9 protein] (PMID 17050004)
- [Zinc co-treated with Calcium] binds to [S100A8 protein binds to S100A9 protein] (PMID 17050004)
- [Zinc co-treated with Tetradecanoylphorbol Acetate] affects the expression of S100P mRNA (PMID 16979875)
- [PCI 5002 co-treated with Zinc] results in increased expression of SAMD4A mRNA (PMID 18593933)
- [PCI 5002 co-treated with Zinc] results in increased expression of SAMD8 mRNA (PMID 18593933)
- [PCI 5002 co-treated with Zinc] results in increased expression of SAMTOR mRNA (PMID 18593933)
- [PCI 5002 co-treated with Zinc] results in increased expression of SCHIP1 mRNA (PMID 18593933)
- [PCI 5002 co-treated with Zinc] results in increased expression of SCML1 mRNA (PMID 18593933)
- [PCI 5002 co-treated with Zinc] results in increased expression of SDC4 mRNA (PMID 18593933)
- [PCI 5002 co-treated with Zinc] results in increased expression of SEC24A mRNA (PMID 18593933)
- [PCI 5002 co-treated with Zinc] results in increased expression of SELENOI mRNA (PMID 18593933)
- SELENOP protein binds to Zinc (PMID 23896426)
- [PCI 5002 co-treated with Zinc] results in increased expression of SELENOW mRNA (PMID 18593933)
- [PCI 5002 co-treated with Zinc] results in increased expression of SEMA4B mRNA (PMID 18593933)
- SEMG1 protein affects the transport of Zinc (PMID 17253191)
- Zinc affects the reaction [SEMG2 protein binds to SERPINA5 protein] (PMID 17253189)
- [PCI 5002 co-treated with Zinc] results in increased expression of SENP5 mRNA (PMID 18593933)
- [PCI 5002 co-treated with Zinc] results in increased expression of SERHL2 mRNA (PMID 18593933)
- SERPINA1 protein binds to Zinc (PMID 23896426)
- SERPINA3 protein binds to Zinc (PMID 23896426)
- SERPINA4 protein binds to Zinc (PMID 23896426)
- SERPINA6 protein binds to Zinc (PMID 23896426)
- [PCI 5002 co-treated with Zinc] results in increased expression of SERPINB8 mRNA (PMID 18593933)
- SERPIND1 protein binds to Zinc (PMID 23896426)
- [PCI 5002 co-treated with Zinc] results in increased expression of SERPINE1 mRNA (PMID 18593933)
- [PCI 5002 co-treated with Zinc] results in increased expression of SERPINH1 mRNA (PMID 18593933)
- [PCI 5002 co-treated with Zinc] results in increased expression of SERTAD1 mRNA (PMID 18593933)
- [PCI 5002 co-treated with Zinc] results in increased expression of SERTAD3 mRNA (PMID 18593933)
- [PCI 5002 co-treated with Zinc] results in increased expression of SESN2 mRNA (PMID 18593933)
- [PCI 5002 co-treated with Zinc] results in increased expression of SETX mRNA (PMID 18593933)
- [PCI 5002 co-treated with Zinc] results in increased expression of SFN mRNA (PMID 18593933)
- [PCI 5002 co-treated with Zinc] results in increased expression of SGMS1 mRNA (PMID 18593933)
- [PCI 5002 co-treated with Zinc] results in increased expression of SGMS2 mRNA (PMID 18593933)
- [PCI 5002 co-treated with Zinc] results in increased expression of SH3TC1 mRNA (PMID 18593933)
- [Zinc co-treated with Tetradecanoylphorbol Acetate] affects the expression of SHANK2 mRNA (PMID 16979875)
- [PCI 5002 co-treated with Zinc] results in increased expression of SHB mRNA (PMID 18593933)
- SHBG protein binds to Zinc (PMID 23896426)
- [PCI 5002 co-treated with Zinc] results in increased expression of SIAH2 mRNA (PMID 18593933)
- [Zinc co-treated with Tetradecanoylphorbol Acetate] affects the expression of SIGLEC6 mRNA (PMID 16979875)
- [PCI 5002 co-treated with Zinc] results in increased expression of SIK1 mRNA (PMID 18593933)
- [PCI 5002 co-treated with Zinc] results in increased expression of SIK2 mRNA (PMID 18593933)
- [PCI 5002 co-treated with Zinc] results in increased expression of SIK3 mRNA (PMID 18593933)
- [PCI 5002 co-treated with Zinc] results in increased expression of SIRT1 mRNA (PMID 18593933)
- [PCI 5002 co-treated with Zinc] results in increased expression of SKIL mRNA (PMID 18593933)
- [Lipopolysaccharides results in increased expression of SLC11A2 mRNA] which results in decreased uptake of Zinc (PMID 19306086)
- [TNF protein results in increased expression of SLC11A2 mRNA] which results in decreased uptake of Zinc (PMID 19306086)
- Zinc inhibits the reaction [SLC11A2 protein results in increased transport of Ferrous Compounds] (PMID 22736759)
- Zinc inhibits the reaction [JBP 485 binds to SLC15A1 protein] (PMID 21712612)
- [Zinc inhibits the reaction [JBP 485 binds to SLC15A1 protein]] which results in decreased uptake of JBP 485 (PMID 21712612)
- [Zinc results in decreased activity of SLC15A1 protein] which results in decreased uptake of Ceftibuten (PMID 14567632)
- [Zinc results in decreased activity of SLC15A1 protein] which results in decreased uptake of Cephradine (PMID 14567632)
- [Zinc results in decreased activity of SLC15A1 protein] which results in decreased uptake of glycylsarcosine (PMID 14567632)
- [PCI 5002 co-treated with Zinc] results in increased expression of SLC20A1 mRNA (PMID 18593933)
- [PCI 5002 co-treated with Zinc] results in increased expression of SLC23A2 mRNA (PMID 18593933)
- [PCI 5002 co-treated with Zinc] results in increased expression of SLC25A17 mRNA (PMID 18593933)
- [PCI 5002 co-treated with Zinc] results in increased expression of SLC25A25 mRNA (PMID 18593933)
- [PCI 5002 co-treated with Zinc] results in increased expression of SLC25A33 mRNA (PMID 18593933)
- [PCI 5002 co-treated with Zinc] results in increased expression of SLC25A44 mRNA (PMID 18593933)
- [PCI 5002 co-treated with Zinc] results in increased expression of SLC25A51 mRNA (PMID 18593933)
- [PCI 5002 co-treated with Zinc] results in increased expression of SLC2A3 mRNA (PMID 18593933)
- [PCI 5002 co-treated with Zinc] results in increased expression of SLC30A1 mRNA (PMID 18593933)
- SLC30A1 protein results in increased transport of Zinc (PMID 18326752)
- SLC30A1 protein results in increased uptake of Zinc (PMID 18615482)
- [Zinc co-treated with motexafin gadolinium] results in increased expression of SLC30A1 mRNA (PMID 15867382)
- [Zinc co-treated with N,N,N',N'-tetrakis(2-pyridylmethyl)ethylenediamine] results in increased expression of SLC30A1 mRNA (PMID 19720134)
- Zinc inhibits the reaction [ochratoxin A promotes the reaction [N,N,N',N'-tetrakis(2-pyridylmethyl)ethylenediamine results in decreased expression of SLC30A1 mRNA]] (PMID 19720134)
- Zinc results in increased expression of and affects the localization of SLC30A1 protein (PMID 19900532)
- SLC30A10 protein results in decreased susceptibility to Zinc (PMID 22427991)
- SLC30A2 protein mutant form results in decreased secretion of Zinc (PMID 17065149)
- SLC30A2 protein results in increased abundance of Zinc (PMID 17349999)
- SLC30A2 protein results in increased export of Zinc (PMID 19496757)
- SLC30A2 protein results in increased secretion of Zinc (PMID 17065149)
- SLC30A2 protein results in increased transport of Zinc (PMID 18326752)
- SLC30A3 protein results in increased abundance of Zinc (PMID 17349999)
- SLC30A3 protein results in increased transport of Zinc (PMID 18326752)
- SLC30A4 protein results in increased transport of Zinc (PMID 18326752)
- [N,N,N',N'-tetrakis(2-pyridylmethyl)ethylenediamine co-treated with Zinc] results in decreased expression of SLC30A5 mRNA (PMID 19720134)
- SLC30A5 protein results in increased susceptibility to Zinc (PMID 11904301)
- SLC30A5 protein results in increased transport of Zinc (PMID 18326752)
- SLC30A5 protein results in increased uptake of Zinc (PMID 17234632)
- [N,N,N',N'-tetrakis(2-pyridylmethyl)ethylenediamine co-treated with Zinc] results in increased expression of SLC30A6 mRNA (PMID 19720134)
- SLC30A6 protein results in increased transport of Zinc (PMID 18326752)
- [N,N,N',N'-tetrakis(2-pyridylmethyl)ethylenediamine co-treated with ochratoxin A co-treated with Zinc] results in decreased expression of SLC30A7 mRNA (PMID 19720134)
- [N,N,N',N'-tetrakis(2-pyridylmethyl)ethylenediamine co-treated with Zinc] results in increased expression of SLC30A7 mRNA (PMID 19720134)
- SLC30A7 protein results in increased transport of Zinc (PMID 18326752)
- SLC30A8 protein affects the localization of Zinc (PMID 15331542)
- SLC30A8 protein results in increased abundance of Zinc (PMID 16984975)
- SLC30A8 protein results in increased transport of Zinc (PMID 18326752)
- SLC30A8 protein results in increased uptake of Zinc (PMID 16984975)
- SLC30A9 protein results in increased transport of Zinc (PMID 18326752)
- [PCI 5002 co-treated with Zinc] results in increased expression of SLC33A1 mRNA (PMID 18593933)
- [PCI 5002 co-treated with Zinc] results in increased expression of SLC35A2 mRNA (PMID 18593933)
- [PCI 5002 co-treated with Zinc] results in increased expression of SLC38A2 mRNA (PMID 18593933)
- SLC39A1 protein results in increased transport of Zinc (PMID 18326752)
- SLC39A1 protein results in increased uptake of Zinc (PMID 11301334, 12888280)
- Zinc deficiency promotes the reaction [ochratoxin A results in decreased expression of SLC39A1 mRNA] (PMID 19720134)
- [ochratoxin A co-treated with N,N,N',N'-tetrakis(2-pyridylmethyl)ethylenediamine co-treated with Zinc] results in decreased expression of SLC39A10 mRNA (PMID 19720134)
- [PCI 5002 co-treated with Zinc] results in increased expression of SLC39A10 mRNA (PMID 18593933)
- SLC39A10 protein results in increased transport of Zinc (PMID 18326752)
- [Zinc co-treated with N,N,N',N'-tetrakis(2-pyridylmethyl)ethylenediamine] results in decreased expression of SLC39A10 mRNA (PMID 19720134)
- SLC39A11 protein results in increased transport of Zinc (PMID 18326752)
- SLC39A12 protein results in increased transport of Zinc (PMID 18326752)
- SLC39A13 protein results in increased transport of Zinc (PMID 18326752)
- SLC39A14 protein results in increased transport of Zinc (PMID 18326752)
- SLC39A2 protein results in increased transport of Zinc (PMID 18326752)
- SLC39A3 protein results in increased transport of Zinc (PMID 18326752)
- Ammonium Chloride inhibits the reaction [Zinc results in increased degradation of SLC39A4 protein] (PMID 17202136)
- benzyloxycarbonylleucyl-leucyl-leucine aldehyde inhibits the reaction [Zinc results in increased degradation of SLC39A4 protein] (PMID 17202136)
- methyl-beta-cyclodextrin inhibits the reaction [Zinc results in increased degradation of SLC39A4 protein] (PMID 17202136)
- SLC39A4 protein results in increased transport of Zinc (PMID 18326752)
- SLC39A4 protein results in increased uptake of Zinc (PMID 17202136)
- Sucrose inhibits the reaction [Zinc results in increased degradation of SLC39A4 protein] (PMID 17202136)
- Zinc results in increased ubiquitination of and results in increased degradation of SLC39A4 protein (PMID 17202136)
- SLC39A5 protein results in increased transport of Zinc (PMID 18326752)
- SLC39A6 protein affects the uptake of Zinc (PMID 18272141)
- SLC39A6 protein results in increased transport of Zinc (PMID 18326752)
- SLC39A6 protein results in increased uptake of Zinc (PMID 12839489)
- Zinc inhibits the reaction [N,N,N',N'-tetrakis(2-pyridylmethyl)ethylenediamine inhibits the reaction [SLC39A6 mutant form results in decreased susceptibility to trichostatin A]] (PMID 19887557)
- 2-dimethylamino-4,5,6,7-tetrabromo-1H-benzimidazole inhibits the reaction [Zinc results in increased phosphorylation of SLC39A7 protein] (PMID 22317921)
- SLC39A7 protein affects the localization of Zinc (PMID 15705588, 18583420)
- SLC39A7 protein results in increased transport of Zinc (PMID 18326752)
- SLC39A8 protein results in increased transport of Zinc (PMID 18326752)
- [TNF protein results in increased expression of SLC39A8 protein] which results in increased import of Zinc (PMID 18390834)
- SLC39A9 protein results in increased transport of Zinc (PMID 18326752)
- [PCI 5002 co-treated with Zinc] results in increased expression of SLC3A2 mRNA (PMID 18593933)
- Cadmium inhibits the reaction [[SP1 protein binds to Zinc] which binds to SLC5A1 promoter] (PMID 20073493)
- Zinc inhibits the reaction [Cadmium inhibits the reaction [[SP1 protein binds to Zinc] which binds to SLC5A1 promoter]] (PMID 20073493)
- [PCI 5002 co-treated with Zinc] results in increased expression of SLC5A10 mRNA (PMID 18593933)
- [PCI 5002 co-treated with Zinc] results in increased expression of SLC6A13 mRNA (PMID 18593933)
- [Amphetamine co-treated with Zinc] results in decreased localization of SLC6A3 protein (PMID 16684900)
- [PCI 5002 co-treated with Zinc] results in increased expression of SLC7A11 mRNA (PMID 18593933)
- [PCI 5002 co-treated with Zinc] results in increased expression of SLU7 mRNA (PMID 18593933)
- [PCI 5002 co-treated with Zinc] results in increased expression of SMARCA4 mRNA (PMID 18593933)
- [PCI 5002 co-treated with Zinc] results in increased expression of SMG1P1 mRNA (PMID 18593933)
- [PCI 5002 co-treated with Zinc] results in increased expression of SMOX mRNA (PMID 18593933)
- [PCI 5002 co-treated with Zinc] results in increased expression of SMURF1 mRNA (PMID 18593933)
- [PCI 5002 co-treated with Zinc] results in increased expression of SMURF2 mRNA (PMID 18593933)
- [PCI 5002 co-treated with Zinc] results in increased expression of SNAI1 mRNA (PMID 18593933)
- [PCI 5002 co-treated with Zinc] results in increased expression of SNAI2 mRNA (PMID 18593933)
- [PCI 5002 co-treated with Zinc] results in decreased expression of SNAP25 mRNA (PMID 18593933)
- [PCI 5002 co-treated with Zinc] results in increased expression of SNIP1 mRNA (PMID 18593933)
- [PCI 5002 co-treated with Zinc] results in increased expression of SNRK mRNA (PMID 18593933)
- [PCI 5002 co-treated with Zinc] results in increased expression of SOCS2 mRNA (PMID 18593933)
- [Zinc co-treated with Tetradecanoylphorbol Acetate] affects the expression of SOCS2 mRNA (PMID 16979875)
- [PCI 5002 co-treated with Zinc] results in increased expression of SOCS3 mRNA (PMID 18593933)
- Cadmium Chloride inhibits the reaction [Zinc binds to SOD1 protein] (PMID 16440303)
- Cadmium inhibits the reaction [Zinc binds to SOD1 protein] (PMID 16440303)
- [Copper co-treated with Cadmium co-treated with Zinc] results in decreased activity of SOD1 protein (PMID 33774064)
- [N,N,N',N'-tetrakis(2-pyridylmethyl)ethylenediamine binds to Zinc] inhibits the reaction [SOD1 protein binds to Oligodeoxyribonucleotides] (PMID 31162603)
- SOD1 gene mutant form inhibits the reaction [Zinc binds to SOD1 protein] (PMID 19635794, 19635794)
- SOD1 protein mutant form inhibits the reaction [SOD1 protein binds to Zinc] (PMID 19227972)
- SOD1 protein mutant form inhibits the reaction [Zinc binds to SOD1 protein] (PMID 17888947)
- [SOD1 protein mutant form inhibits the reaction [Zinc binds to SOD1 protein]] promotes the reaction [SOD1 protein mutant form binds to SOD1 protein] (PMID 17888947)
- Zinc binds to and affects the folding of and affects the stability of SOD1 protein (PMID 16583143)
- Zinc promotes the reaction [Dithiothreitol affects the folding of SOD1 protein] (PMID 26694608)
- [PCI 5002 co-treated with Zinc] results in increased expression of SOS1 mRNA (PMID 18593933)
- [PCI 5002 co-treated with Zinc] results in increased expression of SOWAHC mRNA (PMID 18593933)
- [PCI 5002 co-treated with Zinc] results in increased expression of SOX8 mRNA (PMID 18593933)
- Cadmium inhibits the reaction [SP1 protein binds to Zinc] (PMID 20073493)
- Cadmium results in decreased activity of [SP1 protein binds to Zinc] (PMID 20073493)
- SP1 protein binds to Zinc (PMID 20073493)
- [PCI 5002 co-treated with Zinc] results in increased expression of SPAG9 mRNA (PMID 18593933)
- [PCI 5002 co-treated with Zinc] results in increased expression of SPATA2L mRNA (PMID 18593933)
- [PCI 5002 co-treated with Zinc] results in increased expression of SPINDOC mRNA (PMID 18593933)
- [PCI 5002 co-treated with Zinc] results in increased expression of SPIRE1 mRNA (PMID 18593933)
- [Zinc co-treated with Tetradecanoylphorbol Acetate] affects the expression of SPP1 mRNA (PMID 16979875)
- [PCI 5002 co-treated with Zinc] results in increased expression of SPRED2 mRNA (PMID 18593933)
- [PCI 5002 co-treated with Zinc] results in increased expression of SPRY4 mRNA (PMID 18593933)
- [PCI 5002 co-treated with Zinc] results in increased expression of SPSB1 mRNA (PMID 18593933)
- [PCI 5002 co-treated with Zinc] results in increased expression of SPTLC2 mRNA (PMID 18593933)
- [PCI 5002 co-treated with Zinc] results in increased expression of SPTY2D1 mRNA (PMID 18593933)
- [PCI 5002 co-treated with Zinc] results in increased expression of SQSTM1 mRNA (PMID 18593933)
- N,N,N',N'-tetrakis(2-pyridylmethyl)ethylenediamine inhibits the reaction [Zinc results in increased phosphorylation of SRC protein] (PMID 12972402)
- [PCI 5002 co-treated with Zinc] results in increased expression of SRSF5 mRNA (PMID 18593933)
- Thioctic Acid affects the reaction [Zinc deficiency affects the phosphorylation of STAT1 protein] (PMID 28086195)
- Thioctic Acid inhibits the reaction [Zinc deficiency affects the localization of STAT1 protein] (PMID 28086195)
- Zinc deficiency affects the phosphorylation of and results in increased expression of STAT1 protein (PMID 28086195)
- Zinc deficiency results in decreased activity of and affects the localization of STAT1 protein (PMID 28086195)
- [PCI 5002 co-treated with Zinc] results in increased expression of STAT2 mRNA (PMID 18593933)
- Thioctic Acid inhibits the reaction [Zinc deficiency affects the localization of STAT3 protein] (PMID 28086195)
- [PCI 5002 co-treated with Zinc] results in increased expression of STAU2 mRNA (PMID 18593933)
- [PCI 5002 co-treated with Zinc] results in increased expression of STIP1 mRNA (PMID 18593933)
- [PCI 5002 co-treated with Zinc] results in increased expression of STK17A mRNA (PMID 18593933)
- [PCI 5002 co-treated with Zinc] results in increased expression of STK40 mRNA (PMID 18593933)
- [PCI 5002 co-treated with Zinc] results in increased expression of STX3 mRNA (PMID 18593933)
- [PCI 5002 co-treated with Zinc] results in increased expression of SUCNR1 mRNA (PMID 18593933)
- [PCI 5002 co-treated with Zinc] results in increased expression of SUGT1 mRNA (PMID 18593933)
- [PCI 5002 co-treated with Zinc] results in increased expression of TAB3 mRNA (PMID 18593933)
- [PCI 5002 co-treated with Zinc] results in increased expression of TACC2 mRNA (PMID 18593933)
- [Zinc co-treated with Tetradecanoylphorbol Acetate] affects the expression of TAF15 mRNA (PMID 16979875)
- [PCI 5002 co-treated with Zinc] results in increased expression of TAF7 mRNA (PMID 18593933)
- [PCI 5002 co-treated with Zinc] results in increased expression of TAF9 mRNA (PMID 18593933)
- [PCI 5002 co-treated with Zinc] results in increased expression of TBPL1 mRNA (PMID 18593933)
- [PCI 5002 co-treated with Zinc] results in increased expression of TBX3 mRNA (PMID 18593933)
- [PCI 5002 co-treated with Zinc] results in increased expression of TCEAL9 mRNA (PMID 18593933)
- [PCI 5002 co-treated with Zinc] results in increased expression of TCP1 mRNA (PMID 18593933)
- [PCI 5002 co-treated with Zinc] results in increased expression of TENT5A mRNA (PMID 18593933)
- [PCI 5002 co-treated with Zinc] results in increased expression of TES mRNA (PMID 18593933)
- TF protein binds to Zinc (PMID 23896426)
- [PCI 5002 co-treated with Zinc] results in increased expression of TFAP2C mRNA (PMID 18593933)
- [Zinc co-treated with Tetradecanoylphorbol Acetate] affects the expression of TGFB1 mRNA (PMID 16979875)
- [Zinc co-treated with Tetradecanoylphorbol Acetate] affects the expression of TGFB2 mRNA (PMID 16979875)
- [PCI 5002 co-treated with Zinc] results in decreased expression of TGIF1 mRNA (PMID 18593933)
- [PCI 5002 co-treated with Zinc] results in increased expression of THAP1 mRNA (PMID 18593933)
- [Zinc co-treated with Tetradecanoylphorbol Acetate] affects the expression of THPO mRNA (PMID 16979875)
- [PCI 5002 co-treated with Zinc] results in increased expression of TICAM2 mRNA (PMID 18593933)
- [Zinc co-treated with Tetradecanoylphorbol Acetate] affects the expression of TIMM17A mRNA (PMID 16979875)
- [PCI 5002 co-treated with Zinc] results in increased expression of TIMP2 mRNA (PMID 18593933)
- [PCI 5002 co-treated with Zinc] results in increased expression of TIPARP mRNA (PMID 18593933)
- [Zinc co-treated with Tetradecanoylphorbol Acetate] affects the expression of TLR6 mRNA (PMID 16979875)
- [PCI 5002 co-treated with Zinc] results in increased expression of TMEM117 mRNA (PMID 18593933)
- [PCI 5002 co-treated with Zinc] results in increased expression of TMEM170A mRNA (PMID 18593933)
- [PCI 5002 co-treated with Zinc] results in increased expression of TMEM50B mRNA (PMID 18593933)
- [Zinc co-treated with Tetradecanoylphorbol Acetate] affects the expression of TNC mRNA (PMID 16979875)
- Cycloheximide inhibits the reaction [Zinc deficiency promotes the reaction [Tetradecanoylphorbol Acetate results in increased expression of TNF protein]] (PMID 12812920)
- Dactinomycin inhibits the reaction [Zinc deficiency promotes the reaction [Tetradecanoylphorbol Acetate results in increased expression of TNF protein]] (PMID 12812920)
- Lipopolysaccharides promotes the reaction [Zinc results in increased secretion of TNF protein] (PMID 2107032)
- TNF gene SNP affects the abundance of Zinc (PMID 16513158)
- TNF protein results in decreased uptake of Zinc (PMID 19306086)
- TNF protein results in increased abundance of Zinc (PMID 7532385)
- [Zinc co-treated with Lipopolysaccharides] results in increased expression of TNF mRNA (PMID 16434472)
- Zinc deficiency inhibits the reaction [Lipopolysaccharides results in increased secretion of TNF protein] (PMID 22171008)
- Zinc deficiency promotes the reaction [Tetradecanoylphorbol Acetate results in increased expression of TNF protein] (PMID 12812920)
- Zinc inhibits the reaction [Lipopolysaccharides results in increased expression of and results in increased secretion of TNF protein] (PMID 21035309)
- Zinc inhibits the reaction [Lipopolysaccharides results in increased expression of TNF mRNA] (PMID 15451058, 18674741)
- Zinc inhibits the reaction [Tetradecanoylphorbol Acetate results in increased expression of and results in increased secretion of TNF protein] (PMID 21035309)
- Zinc inhibits the reaction [TNF protein results in increased secretion of VEGFA protein] (PMID 16606632)
- Zinc promotes the reaction [Lipopolysaccharides results in increased secretion of TNF protein] (PMID 2107032)
- Zinc deficiency inhibits the reaction [Lipopolysaccharides results in increased activity of TNFAIP3 protein] (PMID 15451058)
- Zinc deficiency inhibits the reaction [Lipopolysaccharides results in increased expression of TNFAIP3 mRNA] (PMID 15451058)
- Zinc deficiency inhibits the reaction [Tetradecanoylphorbol Acetate results in increased activity of TNFAIP3 protein] (PMID 15451058)
- Zinc deficiency inhibits the reaction [Tetradecanoylphorbol Acetate results in increased expression of TNFAIP3 mRNA] (PMID 15451058)
- Zinc promotes the reaction [Tetradecanoylphorbol Acetate promotes the reaction [TRAF1 protein binds to TNFAIP3 protein]] (PMID 21035309)
- [PCI 5002 co-treated with Zinc] results in increased expression of TNFRSF10A mRNA (PMID 18593933)
- [PCI 5002 co-treated with Zinc] results in increased expression of TNFRSF10B mRNA (PMID 18593933)
- [PCI 5002 co-treated with Zinc] results in increased expression of TNFRSF10D mRNA (PMID 18593933)
- [PCI 5002 co-treated with Zinc] results in increased expression of TNFRSF12A mRNA (PMID 18593933)
- [PCI 5002 co-treated with Zinc] results in increased expression of TNFRSF9 mRNA (PMID 18593933)
- [Zinc co-treated with Tetradecanoylphorbol Acetate] affects the expression of TNFRSF9 mRNA (PMID 16979875)
